EC 2.6.1.86: 2-amino-4-deoxychorismate synthase (BRENDA)
Reaction: (2S)-2-amino-4-deoxychorismate + L-glutamate = chorismate + L-glutamine
Class: Transferases > Transferring nitrogenous groups > Transaminases
Synonyms: 2-amino-2-deoxyisochorismate (ADIC) synthase, 2-amino-2-deoxyisochorismate synthase, 2-amino-2desoxyisochorismate synthase, ADIC synthase, aminodeoxyisochorismate synthase, PhzE, SgcD
KEGG pathways: Biosynthesis of secondary metabolites
MetaCyc pathways: diazepinomicin biosynthesis; phenazine-1-carboxylate biosynthesis

Protein in Burkholderia lata: studied in [Li 2011]
Substrates and products in Burkholderia lata: L-glutamine + chorismate -> (S)-2-amino-2-deoxyisochorismate + L-glutamate [Li 2011]
Metals and ions in Burkholderia lata: Mg2+ [Li 2011]
Inhibitors (-) in Burkholderia lata: Mn2+ (reduced activity) [Li 2011]; Ni2+ (reduced activity) [Li 2011]; Zn2+ (reduced activity) [Li 2011]
KM in Burkholderia lata: 0.0024 mM for chorismate (pH 7.0, 25°C) [Li 2011]
kcat in Burkholderia lata: 0.01 s-1 for chorismate (pH 7.0, 25°C) [Li 2011]
Subunits in Burkholderia lata: homodimer (2 * 70000, gel filtration, 140000 Da homodimer found in the asymmetric unit of crystals) [Li 2011]
Molecular weight in Burkholderia lata: 70000 Da (2 * 70000, gel filtration, 140000 Da homodimer found in the asymmetric unit of crystals) [Li 2011]
Crystal structure in Burkholderia lata: hanging-drop vapor diffusion method, PEG 3350 [Li 2011]
Cloning in Burkholderia lata: His-tagged protein expressed in Escherichia coli BL21(DE3) [Li 2011]
Purification in Burkholderia lata: immobilized metal ion affinity chromatography (Ni2+), cleavage of the tag, gel filtration [Li 2011]
Names used in Burkholderia lata: 2-amino-2desoxyisochorismate synthase [Li 2011]; PhzE [Li 2011]

Protein in Pseudomonas aeruginosa: phzE (G3XCK6) [Culbertson 2013]
Substrates and products in Pseudomonas aeruginosa: L-glutamine + chorismate -> (S)-2-amino-2-deoxyisochorismate + glutamate [Culbertson 2013]
Metals and ions in Pseudomonas aeruginosa: Mg2+ (lower activity with Mn2+, Co2+, no detectable activity with Zn2+, Fe2+, Ca2+) [Culbertson 2013]
KM in Pseudomonas aeruginosa: 0.02 mM for chorismate (L-glutamine as ammonia source, in the presence of Mg2+, pH 7.0, 25°C) [Culbertson 2013]
kcat in Pseudomonas aeruginosa: 0.16 s-1 for chorismate (ammonium sulfate as ammonia source, pH 7.0, 25°C) [Culbertson 2013]; 2.2 s-1 for chorismate (L-glutamine as ammonia source, pH 7.0, 25°C) [Culbertson 2013]
Subunits in Pseudomonas aeruginosa: x * 71251, His-tagged PhzE, MALDI-TOF [Culbertson 2013]
Molecular weight in Pseudomonas aeruginosa: 71251 Da (x * 71251, His-tagged PhzE, MALDI-TOF) [Culbertson 2013]
pH optimum in Pseudomonas aeruginosa: 7 (optimal activity at low pH values between pH 6.5 and pH 8.5) [Culbertson 2013]
pH range in Pseudomonas aeruginosa: 6.5-8.5 [Culbertson 2013]
Temperature optimum in Pseudomonas aeruginosa: 25-30 °C [Culbertson 2013]
Temperature range in Pseudomonas aeruginosa: 10-45 °C [Culbertson 2013]
Names used in Pseudomonas aeruginosa: aminodeoxyisochorismate synthase [Culbertson 2013]; PhzE [Culbertson 2013]

Protein in Streptomyces globisporus: studied in [Van Lanen 2008]
Natural substrates and products in Streptomyces globisporus: chorismate + L-glutamine -> (2S)-2-amino-4-deoxychorismate + L-glutamate (the net conversion of chorismate to 3-enolpyruvoylanthranilate by the tandem action of SgcD and SgcG establishes a new branching point in chorismate metabolism leading to synthesis of C-1027, an enediyne antitumor antibiotic) [Van Lanen 2008]
Substrates and products in Streptomyces globisporus: chorismate + L-glutamine -> (2S)-2-amino-4-deoxychorismate + L-glutamate [Van Lanen 2008]
Metals and ions in Streptomyces globisporus: Mg2+ (SgcD activity is depended on the inclusion of Mg2+) [Van Lanen 2008]
Subunits in Streptomyces globisporus: x * 58500, SDS-PAGE [Van Lanen 2008]
Molecular weight in Streptomyces globisporus: 58500 Da (x * 58500, SDS-PAGE) [Van Lanen 2008]
Cloning in Streptomyces globisporus: the gene for SgcD is cloned into pET-30 Xa/LIC and expressed in Escherichia coli [Van Lanen 2008]
Names used in Streptomyces globisporus: 2-amino-2-deoxyisochorismate (ADIC) synthase [Van Lanen 2008]; 2-amino-2-deoxyisochorismate synthase [Van Lanen 2008]; ADIC synthase [Van Lanen 2008]; SgcD [Van Lanen 2008]

Protein in Escherichia coli: pabA (P00903) [Culbertson 2015]
Variants in Escherichia coli: K274A/L277R/D299E/N303H/I306L/F334Y/C391G (mutant displaying anthranilate synthase activity, the kcat/Kchoris value for anthranilate formation is 25% of the wild-type aminodeoxychorismate synthase value for 4-amino-4-deoxychorismate production) [Culbertson 2015]; N213V/L214P/K274A/L277R/D299E/N303H/F334Y/P363N/I367L/C391G/G425A (mutant displaying anthranilate synthase activity, is able to produce both 2-amino-2-deoxyisochorismate and anthranilate) [Culbertson 2015]; N213V/L214P/R259S/K274A/L277R/N303H/F334Y/S366T/C391G/G254A (mutant displaying anthranilate synthase activity, is able to produce both 2-amino-2-deoxyisochorismate and anthranilate) [Culbertson 2015]
Application in Escherichia coli: biotechnology (conversion of aminodeoxychorismate synthase into anthranilate synthase employing a bioinformatics method for predicting mutations required to functionally interconvert homologous enzymes. Complementation of an anthranilate synthase-deficient strain of Escherichia coli grown on minimal medium leads to several aminodeoxychorismate synthase mutants that allow growth in 6 days compared to 2 days for wild-type anthranilate synthase. The purified mutant enzymes catalyze the conversion of chorismate to anthranilate at rates that are about 50% of the rate of wild-type aminodeoxychorismate synthase-catalyzed conversion of chorismate to aminodeoxychorismate. The residues mutated do not contact the substrate) [Culbertson 2015]
Names used in Escherichia coli: ADCS [Culbertson 2015]; PabA [Culbertson 2015]

Protein in Pseudomonas fluorescens: studied in [McDonald 2001]
Natural substrates and products in Pseudomonas fluorescens: the enzyme participates in the biosynthesis of phenazine, a precursor for several compounds with antibiotic activity [McDonald 2001]
Substrates and products in Pseudomonas fluorescens: chorismate + L-glutamine -> (2S)-2-amino-4-deoxychorismate + L-glutamate [McDonald 2001]
Names used in Pseudomonas fluorescens: PhzE [McDonald 2001]

Protein in Salmonella enterica subsp. enterica serovar Typhimurium: studied in [Morollo 1993]
Substrates and products in Salmonella enterica subsp. enterica serovar Typhimurium: chorismate + L-glutamine -> (2S)-2-amino-4-deoxychorismate + L-glutamate ((2S)-2-amino-4-deoxychorismate is formed by a reversible, Mg2+-dependent ADIC synthase activity of anthranilate synthase (EC 4.1.3.27) that can be functionally uncoupled from a Mg2+-dependent ADIC lyase activity of the enzyme by single amino acid substitutions in the TrpE subunit of the anthranilate synthase complex of Salmonella typhimurium) [Morollo 1993]

Protein in Burkholderia lata 383: studied in [Li 2011]
Substrates and products in Burkholderia lata 383: L-glutamine + chorismate -> (S)-2-amino-2-deoxyisochorismate + L-glutamate [Li 2011]

References:
[Morollo 1993] Morollo, A.A.; Bauerle, R. Characterization of composite aminodeoxyisochorismate synthase and aminodeoxyisochorismate lyase activities of anthranilate synthase (1993), Proc. Natl. Acad. Sci. USA, 90, 9983-9987.
[McDonald 2001] McDonald, M.; Mavrodi, D.V.; Thomashow, L.S.; Floss, H.G. Phenazine biosynthesis in Pseudomonas fluorescens: branchpoint from the primary shikimate biosynthetic pathway and role of phenazine-1,6-dicarboxylic acid (2001), J. Am. Chem. Soc., 123, 9459-9460.
[Van Lanen 2008] Van Lanen, S.G.; Lin, S.; Shen, B. Biosynthesis of the enediyne antitumor antibiotic C-1027 involves a new branching point in chorismate metabolism (2008), Proc. Natl. Acad. Sci. USA, 105, 494-499.
[Culbertson 2013] Culbertson, J.E.; Toney, M.D. Expression and characterization of PhzE from P. aeruginosa PAO1: aminodeoxyisochorismate synthase involved in pyocyanin and phenazine-1-carboxylate production (2013), Biochim. Biophys. Acta, 1834, 240-246.
[Li 2011] Li, Q.A.; Mavrodi, D.V.; Thomashow, L.S.; Roessle, M.; Blankenfeldt, W. Ligand binding induces an ammonia channel in 2-amino-2-desoxyisochorismate (ADIC) synthase PhzE (2011), J. Biol. Chem., 286, 18213-18221.
[Culbertson 2015] Culbertson, J.E.; Chung, D.h.; Ziebart, K.T.; Espiritu, E.; Toney, M.D. Conversion of aminodeoxychorismate synthase into anthranilate synthase with Janus mutations: mechanism of pyruvate elimination catalyzed by chorismate enzymes (2015), Biochemistry, 54, 2372-2384.